Organism: Homo sapiens
Source: PhosphoSitePlus disease-associated sites

Proteins with increased modification (1):
- IGFBP1 (insulin like growth factor binding protein 1): S144-p increased; molecular association; S126-p increased; S194-p increased; S123-p increased; PMID 19193607, 20143870

Disease: Fetal growth restriction
